Pathway figure: Interleukin‐37 promoting wound healing
Paper: Interleukin‐37 promotes wound healing in diabetic mice by inhibiting the MAPK/NLRP3 pathway. Qiaoli Cui, et al. J Diabetes Investig. 2025 Mar;16(3). PMC11871390, F5
Candidate Homo sapiens genes, from OCR of the figure and alias matching: IL37, IL1A, IL1B, EPHB2, MAPK1, MAPK3, NLRP3, NFKB1, RELA, RELB, REL, NFKB2

Caption: Mechanism of interleukin‐37 promoting wound healing. In the condition of diabetes, MAPK(P38/Erk)‐mediated inflammatory signaling pathway is activated in skin wounds, promoting the activation of pro‐inflammatory signaling pathways such as NF‐κB/ NOD‐like receptor signaling pathway, increasing the secretion of inflammatory factor IL‐1β TNF‐ɑ, and aggravating local inflammatory cell infiltration and inflammatory response. By inhibiting the activation of MAPK/NOD‐like receptor signaling pathway, IL‐37 inhibits the production of pro‐inflammatory cytokines, alleviates inflammatory response, and promotes wound healing
